MNXR171753: reaction in the MetaNetX namespace

Reaction: H(+) + NADPH + 2-deoxy-6-phospho-D-glucono-1,5-lactone = NADP(+) + 2-deoxy-D-glucose 6-phosphate
Mass and charge balanced.
Compounds:
- H(+) (MNXM1; mnx:PROTON), H, charge 1, SMILES [H+]
- NADPH (MNXM738702; chebi:57783), C21H26N7O17P3, charge -4, SMILES NC(=O)C1=CN([C@@H]2O[C@H](COP(=O)([O-])OP(=O)([O-])OC[C@H]3O[C@@H](N4C=NC5=C4N=CN=C5N)[C@H](OP(=O)([O-])[O-])[C@@H]3O)[C@@H](O)[C@H]2O)C=CC1
- 2-deoxy-6-phospho-D-glucono-1,5-lactone (MNXM747934; chebi:145420), C6H9O8P, charge -2, SMILES O=C1C[C@@H](O)[C@H](O)[C@@H](COP(=O)([O-])[O-])O1
- NADP(+) (MNXM5; chebi:58349), C21H25N7O17P3, charge -3, SMILES NC(=O)C1=CC=C[N+]([C@@H]2O[C@H](COP(=O)([O-])OP(=O)([O-])OC[C@H]3O[C@@H](N4C=NC5=C4N=CN=C5N)[C@H](OP(=O)([O-])[O-])[C@@H]3O)[C@@H](O)[C@H]2O)=C1
- 2-deoxy-D-glucose 6-phosphate (MNXM730537; chebi:84760), C6H11O8P, charge -2, SMILES O=P([O-])([O-])OC[C@H]1OC(O)C[C@@H](O)[C@@H]1O

The same reaction in each source database:
- Rhea 62068: 2-deoxy-D-glucose 6-phosphate + NADP(+) = 2-deoxy-6-phospho-D-glucono-1,5-lactone + NADPH + H(+)
